MNXR204823: reaction in the MetaNetX namespace

Reaction: beta-D-fructose + phosphate = D-Fructose 1-phosphate + H2O
Mass and charge balanced.

The same reaction in each source database:
- VMH FRUP: Water + D-Fructose 1-phosphate => hydrogenphosphate + D-Fructose
